apoba (ZFIN:ZDB-GENE-070702-4)
GO-CAM causal activity model. Organism: Danio rerio.

Annotated activities:
- apoba acts causally upstream of or within cholesterol transport [sequence similarity: GO_REF:0000024]
- apoba acts causally upstream of or within triglyceride mobilization [sequence similarity: GO_REF:0000024]
Other statements:
- apoba (located in endoplasmic reticulum) [sequence similarity: GO_REF:0000024]